Relations of Homo sapiens INPP5D in Comparative Toxicogenomics Database, through Pathway Commons
Pathway Commons computed the links between genes from records about chemicals. Many just mean that two genes share a chemical or a treatment in the cited papers.

INPP5D has its expression controlled by NOG [PMID 27188386]; TGFB1 [PMID 30165855].
INPP5D is affected by 17beta-estradiol [PMID 30165855]; 5-aza-2'-deoxycytidine [PMID 23300844]; Aflatoxin B2 alpha [PMID 30157460]; BKM120 [PMID 36139627]; Lasiocarpine [PMID 32234424]; MeIQx [PMID 20816883]; S-(1,2-dichlorovinyl)-L-cysteine [PMID 35811015]; acrylamide [PMID 32763439]; aflatoxin B1 [PMID 30157460]; all-trans-retinoic acid [PMID 23830798, 33167477]; aripiprazole [PMID 31476115]; benzo[a]pyrene [PMID 21569818, 22316170, 27901495, 30157460, 32234424]; benzo[e]pyrene [PMID 30157460]; butanal [PMID 26079696]; cadmium atom [PMID 35301059]; caffeine [PMID 35688186]; carbamazepine [PMID 25979313]; cisplatin [PMID 23300844, 27392435]; copper(II) sulfate [PMID 19549813]; dicrotophos [PMID 28302478]; dorsomorphin [PMID 27188386]; ellagic acid [PMID 12002526]; entinostat [PMID 26272509, 27188386]; formaldehyde [PMID 28937961]; lipopolysaccharide [PMID 35811015].
INPP5D is affected by mercury dibromide [PMID 26272509, 27188386]; methapyrilene [PMID 30157460]; methylmercury chloride [PMID 23179753, 26272509, 27188386, 28001369]; nickel atom [PMID 24768652, 25583101]; ozone [PMID 31476115, 35430440]; p-chloromercuribenzoic acid [PMID 26272509, 27188386]; panobinostat [PMID 27188386]; paracetamol [PMID 22230336]; phenobarbital [PMID 19159669]; phenylmercury acetate [PMID 26272509, 27188386]; quercitrin [PMID 25193878]; silicon dioxide [PMID 25895662]; sodium arsenite [PMID 29301061, 34032870]; sotorasib [PMID 36139627]; sunitinib [PMID 31533062]; trametinib [PMID 36139627]; trichostatin A [PMID 24935251]; urethane [PMID 28818685]; valproic acid [PMID 23179753, 24383497, 24935251, 26272509, 27188386, 28001369 and 1 more].